A KEGG ortholog group

Pathways:
  Plant hormone signal transduction (map04075)

This ortholog is protein auxin signaling F-box 2/3.
KEGG ortholog K27740
Symbol: AFB2_3

Genes in model organisms:
  Arabidopsis thaliana (thale cress): AFB3, AFB2
  Oryza sativa japonica (Japanese rice): OsJ_14626, 4350590

Cross-references:
  GO: 0010011

References:
  Dharmasiri N et al. Plant development is regulated by a family of auxin receptor F box proteins. Dev Cell 9:109-19 (2005) doi:10.1016/j.devcel.2005.05.014
  Navarro L et al. A plant miRNA contributes to antibacterial resistance by repressing auxin signaling. Science 312:436-9 (2006) doi:10.1126/science.1126088
